Organism: Streptococcus pneumoniae serotype 19F (strain G54)

Sub-pathway: XMP from xanthine
Step 1 of 1: Xanthine phosphoribosyltransferase, gene xpt (SPG_1731), UniProt B5E1V8, EC 2.4.2.22
  XMP + diphosphate = xanthine + 5-phospho-alpha-D-ribose 1-diphosphate [RHEA:10800]
  Location: Cytoplasm
  Function: Converts the preformed base xanthine, a product of nucleic acid breakdown, to xanthosine 5'-monophosphate (XMP), so it can be reused for RNA or DNA synthesis.
  Evidence for the pathway: by sequence model

Pathway: XMP biosynthesis via salvage pathway (purine metabolism) in Streptococcus pneumoniae serotype 19F (strain G54).
